Relations of Homo sapiens BUB1B in HumanCyc, through Pathway Commons
These relations were computed from reaction records, so a cited paper may support only one of the underlying steps.

BUB1B catalyses a step that follows the step catalysed by OGA [PMID 11788610].